Reaction: 3-oxo-(5Z)-dodecenoyl-CoA + CoA = (3Z)-decenoyl-CoA + acetyl-CoA
Not balanced or not checked.
Compounds:
- 3-oxo-(5Z)-dodecenoyl-CoA (MNXM1091870; biggM:3odd5coc)
- CoA (MNXM727276; chebi:57287), C21H32N7O16P3S, charge -4, SMILES CC(C)(COP(=O)([O-])OP(=O)([O-])OC[C@H]1O[C@@H](N2C=NC3=C2N=CN=C3N)[C@H](O)[C@@H]1OP(=O)([O-])[O-])[C@@H](O)C(=O)NCCC(=O)NCCS
- (3Z)-decenoyl-CoA (MNXM1092816; biggM:dd3ecoa)
- acetyl-CoA (MNXM1104266; chebi:57288), C23H34N7O17P3S, charge -4, SMILES CC(=O)SCCNC(=O)CCNC(=O)[C@H](O)C(C)(C)COP(=O)([O-])OP(=O)([O-])OC[C@H]1O[C@@H](N2C=NC3=C2N=CN=C3N)[C@H](O)[C@@H]1OP(=O)([O-])[O-]

The same reaction in each source database:
- BiGG: Acetyl-CoA + (3Z)-decenoyl-CoA = Coenzyme A + 3-oxo-(5Z)-dodecenoyl-CoA

Names: Beta-ketoacyl CoA thiolase (12:1 3-oxo-(5Z))

Source identifiers: BiGG KAT121_3OXO5Z_m
MetaNetX MNXR159025
